Reaction: malonyl-CoA + Butyryl-ACP = CO2 + CoA + 3-Oxohexanoyl-[acp]
Not balanced or not checked.

The same reaction in each source database:
- ModelSEED: H+ + Malonyl-CoA + Butyryl-ACP = CoA + CO2 + 3-Oxohexanoyl-[acp]

Names: 3-oxo-hexanoyl-[acyl-carrier protein] synthase; RXN-9648.c; RXN-9648.e; beta-ketoacyl-[acyl-carrier-protein] synthase I
EC numbers: 2.3.1.41 (beta-ketoacyl-[acyl-carrier-protein] synthase I)
Source identifiers: ModelSEED rxn25737, ModelSEED rxn38501
MetaNetX MNXR177532
